Type: protein
Organism: Homo sapiens

Targets:
1. [this protein] up-regulates the activity of GNA14 by binding. PMID 31160049
2. [this protein] up-regulates the activity of GNAI1 by binding. PMID 35302493, PMID 31160049
3. [this protein] up-regulates the activity of GNAI2 by binding. PMID 35302493
4. [this protein] up-regulates the activity of GNAI3 by binding. PMID 31160049
5. [this protein] up-regulates the activity of GNAO1 by binding. PMID 37742189, PMID 35302493, PMID 31160049
6. [this protein] up-regulates the activity of GNAZ by binding. PMID 31160049

Regulator: HTR1D
Identifier: P28221
Protein name: 5-hydroxytryptamine receptor 1D